DNAJC2 (DnaJ heat shock protein family (Hsp40) member C2)
Homo sapiens, CollecTRI

Content: signed transcription factor to target gene interactions collected from curated and text-mined resources

Targets with no sign in the literature, counted as activated by default (1):
- PRC1 (protein regulator of cytokinesis 1): ExTRI; PMID 21311219
